ModelSEED model template for microbial. Each reaction is followed by the functional roles that bring it into a model.

Acetyl-CoA + Butyryl-CoA <=> CoA + 3-Oxohexanoyl-CoA (rxn00874; conditional)
  requires: 3-ketoacyl-CoA thiolase [isoleucine degradation] (EC 2.3.1.16) OR 3-ketoacyl-CoA thiolase (EC 2.3.1.16) OR Acetyl-CoA acetyltransferase (EC 2.3.1.9)
NAD + (S)-Hydroxyhexanoyl-CoA <=> NADH + H+ + 3-Oxohexanoyl-CoA (rxn03249; conditional)
  requires: (Enoyl-CoA hydratase [isoleucine degradation] (EC 4.2.1.17) AND 3-hydroxyacyl-CoA dehydrogenase (EC 1.1.1.35)) OR long-chain-3-hydroxyacyl-CoA dehydrogenase (EC 1.1.1.211) OR 3-hydroxyacyl-CoA dehydrogenase (EC 1.1.1.35)
NAD + Hexadecanol <=> NADH + H+ + Hexadecanal (rxn01781; conditional)
  requires: hexadecanol dehydrogenase (EC 1.1.1.164) OR long-chain-alcohol dehydrogenase (EC 1.1.1.192)
H2O + NAD + Hexadecanal <=> NADH + 2 H+ + Palmitate (rxn01247; conditional)
ATP + CoA + Palmitate => PPi + AMP + Palmitoyl-CoA (rxn00947; conditional)
  requires: Long-chain-fatty-acid--CoA ligase (EC 6.2.1.3) OR Acetoacetyl-CoA synthetase [leucine] (EC 6.2.1.16)
Palmitoyl-CoA + Carnitine <=> CoA + L-Palmitoylcarnitine (rxn01409; conditional)
FAD + H+ + Glutaryl-CoA <=> CO2 + Crotonyl-CoA + FADH2 (rxn01802; conditional)
  requires: glutaryl-CoA dehydrogenase (EC 1.3.99.7)
(S)-3-Hydroxydodecanoyl-CoA <=> H2O + (2E)-Dodecenoyl-CoA (rxn02911; conditional)
  requires: Enoyl-CoA hydratase (EC 4.2.1.17)
FAD + Lauroyl-CoA <=> FADH2 + (2E)-Dodecenoyl-CoA (rxn02720; conditional)
Acetyl-CoA + Lauroyl-CoA <=> CoA + 3-Oxotetradecanoyl-CoA (rxn06510; conditional)
  requires: 3-ketoacyl-CoA thiolase [isoleucine degradation] (EC 2.3.1.16) OR 3-ketoacyl-CoA thiolase (EC 2.3.1.16)
NAD + (S)-3-Hydroxytetradecanoyl-CoA <=> NADH + H+ + 3-Oxotetradecanoyl-CoA (rxn06777; conditional)
  requires: (Enoyl-CoA hydratase [isoleucine degradation] (EC 4.2.1.17) AND 3-hydroxyacyl-CoA dehydrogenase (EC 1.1.1.35)) OR long-chain-3-hydroxyacyl-CoA dehydrogenase (EC 1.1.1.211) OR 3-hydroxyacyl-CoA dehydrogenase (EC 1.1.1.35)
NAD + (S)-3-Hydroxyhexadecanoyl-CoA <=> NADH + H+ + 3-Oxopalmitoyl-CoA (rxn03239; conditional)
  requires: (Enoyl-CoA hydratase [isoleucine degradation] (EC 4.2.1.17) AND 3-hydroxyacyl-CoA dehydrogenase (EC 1.1.1.35)) OR long-chain-3-hydroxyacyl-CoA dehydrogenase (EC 1.1.1.211) OR 3-hydroxyacyl-CoA dehydrogenase (EC 1.1.1.35)
Acetyl-CoA + Myristoyl-CoA <=> CoA + 3-Oxopalmitoyl-CoA (rxn02804; conditional)
  requires: 3-ketoacyl-CoA thiolase [isoleucine degradation] (EC 2.3.1.16) OR 3-ketoacyl-CoA thiolase (EC 2.3.1.16)
(S)-3-Hydroxyhexadecanoyl-CoA <=> H2O + (2E)-Hexadecenoyl-CoA (rxn03240; conditional)
  requires: Enoyl-CoA hydratase (EC 4.2.1.17)
FAD + Palmitoyl-CoA <=> FADH2 + (2E)-Hexadecenoyl-CoA (rxn00946; conditional)
(S)-3-Hydroxytetradecanoyl-CoA <=> H2O + (2E)-Tetradecenoyl-CoA (rxn03241; conditional)
  requires: Enoyl-CoA hydratase (EC 4.2.1.17)
FAD + Myristoyl-CoA <=> FADH2 + (2E)-Tetradecenoyl-CoA (rxn02803; conditional)
NAD + (S)-3-Hydroxydodecanoyl-CoA <=> NADH + H+ + 3-Oxododecanoyl-CoA (rxn03242; conditional)
  requires: (Enoyl-CoA hydratase [isoleucine degradation] (EC 4.2.1.17) AND 3-hydroxyacyl-CoA dehydrogenase (EC 1.1.1.35)) OR long-chain-3-hydroxyacyl-CoA dehydrogenase (EC 1.1.1.211) OR 3-hydroxyacyl-CoA dehydrogenase (EC 1.1.1.35)
Acetyl-CoA + Decanoyl-CoA <=> CoA + 3-Oxododecanoyl-CoA (rxn03243; conditional)
  requires: 3-ketoacyl-CoA thiolase [isoleucine degradation] (EC 2.3.1.16) OR 3-ketoacyl-CoA thiolase (EC 2.3.1.16)
NAD + (S)-Hydroxydecanoyl-CoA <=> NADH + H+ + 3-Oxodecanoyl-CoA (rxn03244; conditional)
  requires: (Enoyl-CoA hydratase [isoleucine degradation] (EC 4.2.1.17) AND 3-hydroxyacyl-CoA dehydrogenase (EC 1.1.1.35)) OR long-chain-3-hydroxyacyl-CoA dehydrogenase (EC 1.1.1.211) OR 3-hydroxyacyl-CoA dehydrogenase (EC 1.1.1.35)
Acetyl-CoA + Octanoyl-CoA <=> CoA + 3-Oxodecanoyl-CoA (rxn02680; conditional)
  requires: 3-ketoacyl-CoA thiolase [isoleucine degradation] (EC 2.3.1.16) OR 3-ketoacyl-CoA thiolase (EC 2.3.1.16)
(S)-Hydroxydecanoyl-CoA <=> H2O + (2E)-Decenoyl-CoA (rxn03245; conditional)
  requires: Enoyl-CoA hydratase (EC 4.2.1.17)
FAD + Decanoyl-CoA <=> FADH2 + (2E)-Decenoyl-CoA (rxn03253; conditional)
NAD + (S)-Hydroxyoctanoyl-CoA <=> NADH + H+ + 3-Oxooctanoyl-CoA (rxn03246; conditional)
  requires: (Enoyl-CoA hydratase [isoleucine degradation] (EC 4.2.1.17) AND 3-hydroxyacyl-CoA dehydrogenase (EC 1.1.1.35)) OR long-chain-3-hydroxyacyl-CoA dehydrogenase (EC 1.1.1.211) OR 3-hydroxyacyl-CoA dehydrogenase (EC 1.1.1.35)
Acetyl-CoA + Hexanoyl-CoA <=> CoA + 3-Oxooctanoyl-CoA (rxn03248; conditional)
  requires: 3-ketoacyl-CoA thiolase [isoleucine degradation] (EC 2.3.1.16) OR 3-ketoacyl-CoA thiolase (EC 2.3.1.16)
(S)-Hydroxyoctanoyl-CoA <=> H2O + (2E)-Octenoyl-CoA (rxn03247; conditional)
  requires: Enoyl-CoA hydratase (EC 4.2.1.17)
FAD + Octanoyl-CoA <=> FADH2 + (2E)-Octenoyl-CoA (rxn02679; conditional)
(S)-Hydroxyhexanoyl-CoA <=> H2O + (2E)-Hexenoyl-CoA (rxn03250; conditional)
FAD + Hexanoyl-CoA <=> FADH2 + (2E)-Hexenoyl-CoA (rxn03251; conditional)
cis,cis-3,6-Dodecadienoyl-CoA <=> trans,cis-Lauro-2,6-dienoyl-CoA (rxn03254; conditional)
  requires: dodecenoyl-CoA isomerase (EC 5.3.3.8)
NAD + 1-Alcohol <=> NADH + H+ + RCHO (rxn05871; conditional)
  requires: alcohol dehydrogenase (EC 1.1.1.1) OR alcohol dehydrogenase [NAD(P)+] (EC 1.1.1.71)
H2O + NAD + RCHO <=> NADH + H+ + Fatty acid (rxn15053; conditional)
H2O + A + RCHO <=> AH2 + Fatty acid (rxn15054; conditional)
  requires: carboxylate reductase (EC 1.2.99.6)

The pathway above is Fatty acid degradation.